MNXR158198: Transport of HisGlu, Extracellular

Reaction: PMF (MNXM01) [side 1] + Histidyl-Glutamate (MNXM744739) [side 1] = PMF (MNXM01) [side 2] + Histidyl-Glutamate (MNXM744739) [side 2]
Mass and charge balanced. Transport between compartments.
Compounds:
- PMF (MNXM01; mnx:PMF), H, charge 1, SMILES [H+]
- Histidyl-Glutamate (MNXM744739; biggM:hisglu), C11H15N4O5, charge -1, SMILES N[C@H](CC1=CNC=N1)C(=O)N[C@@H](CCC(=O)[O-])C(=O)O

The same reaction in each source database:
- BiGG HISGLUt (Transport of HisGlu, Extracellular): H+ [cytosol] + Histidyl-Glutamate [cytosol] = H+ [extracellular] + Histidyl-Glutamate [extracellular]
- VMH HISGLUt: h [extracellular] + Histidyl-Glutamate [extracellular] => h [cytosol] + Histidyl-Glutamate [cytosol]
